Thymonin
KEGG compound C10191

Properties
Formula: C18H16O8
Exact mass: 360.0845
Mol weight: 360.31

Classification
Lipids > PK  Polyketides > PK12 Flavonoids > PK1211 Flavones and Flavonols
Phytochemical compounds > Flavonoids > Flavonoids > Flavones

Cross-references
CAS: 76844-67-2
PubChem: 12377
LIPIDMAPS: LMPK12111474
KNApSAcK: C00003931
NIKKAJI: J142.171I
